kasugamycin biosynthetic gene cluster from Streptomyces kasugaensis (MIBiG BGC0000707)

Organism: Streptomyces kasugaensis (NCBI taxon 1946)
Biosynthetic class: saccharide
Locus: AB005901.1
Annotation: completeness unknown, quality questionable.

Compounds
- kasugamycin: C14H25N3O9, 379.1591 Da; SMILES CC1C(CC(C(O1)OC2C(C(C(C(C2O)O)O)O)O)N)N=C(C(=O)O)N; bioactivity: antibacterial, antifungal, cytotoxic; database ids pubchem:265071

Genes, in cluster order
- kasA (BAA25653.1): deduced glucosyltransferase. predicted role: biosynthetic, additional; domains Glycos_transf_1
- ORF_B (BAA25654.1)
- kasC (BAA25655.1): deduced aminotransferase. predicted role: biosynthetic, additional; domain order Aminotran_3
- kasD (BAA25656.1): deduced dNDP-hexose 4,6-dehydratase. predicted role: biosynthetic, additional; domain order NAD_binding_4
- ORF_E (BAA25657.1)
- ORF_F (BAA25658.1)
- ORF_G (BAA25659.1)
- kac338 (BAA25689.1): Kasugamycin acetyltransferase
- ORF_I (BAA25660.1)

References: PMID 9589071